Category: T regulatory cells
Organism: Homo sapiens
Source: PanglaoDB, cell type

Members (21):
1. CCR4, CD4, CNGB1, CTLA4, ENTPD1, FOLR1, FOXP3, IKZF2, IL10, IL1R1, IL2RA, ITGAE, ITGB8, IZUMO1R, LAG3, LRRC32, MAF, NT5E, SELL, TNFRSF18, TNFRSF4